Gamma-aminobutyric acid receptor subunit gamma-2 (gene GABRG2, UniProt P18507, HMDBP02260, locus 5q34); also called GABA(A) receptor subunit gamma-2

Organism: Homo sapiens
Location: Cell membrane; Multi-pass membrane protein; Multi-pass membrane protein; Cell junction; synapse; postsynaptic cell membrane
General function: Involved in ion transport
Specific function: GABA, the major inhibitory neurotransmitter in the vertebrate brain, mediates neuronal inhibition by binding to the GABA/benzodiazepine receptor and opening an integral chloride channel
Domains: Neur_chan_LBD (PF02931), Neur_chan_memb (PF02932)

Associated metabolites
Chloride ion; gamma-Aminobutyric acid; Lorazepam (PMID 20138190, 11752090, 18384456); Temazepam (PMID 18384456, 20138190); Clobazam (PMID 11752090, 18384456); Alpha-hydroxyalprazolam (PMID 18384456); Chlordiazepoxide (PMID 11752090, 18384456); Adinazolam (PMID 6320036, 6148400); Clorazepate (PMID 11752090, 18384456); Midazolam (PMID 11752090, 18384456); Flurazepam (PMID 11752090, 18384456); Halazepam (PMID 6738302, 2867566); Oxazepam (PMID 11752090, 18384456); Triazolam (PMID 11752090, 18384456); Clonazepam (PMID 11752090, 18384456); Estazolam (PMID 639854, 2889803); Bromazepam (PMID 18384456); Clotiazepam (PMID 18604239, 18855614, 10592235); Fludiazepam (PMID 2857046); Prazepam (PMID 7773620); Quazepam (PMID 3017690, 2892106); Cinolazepam (PMID 7849137); Nitrazepam (PMID 11752090, 18384456)

Gene Ontology
Component: membrane part; postsynaptic membrane; intrinsic to membrane; membrane; integral to membrane; cell part
Function: ion channel activity; transmembrane transporter activity; substrate-specific transmembrane transporter activity; ion transmembrane transporter activity; ligand-gated ion channel activity; extracellular ligand-gated ion channel activity; gaba receptor activity; gaba-a receptor activity; transmembrane receptor activity; molecular transducer activity; signal transducer activity; transporter activity; receptor activity
Process: gamma-aminobutyric acid signaling pathway; chloride transport; inorganic anion transport; anion transport; ion transport; g-protein coupled receptor protein signaling pathway; cell surface receptor linked signaling pathway; signaling pathway; signaling; transport; establishment of localization

References
PMID 15489334, PMID 2538761, PMID 11328646, PMID 8382267, PMID 9892355, PMID 11326274, PMID 11326275, PMID 16924025